Drug: Belimumab (USAN)
KEGG drug D03068
Also called: Belimumab (genetical recombination) (JAN); Benlysta (TN); LymphoStat-B (TN)

## Properties
  Formula: C6714H10428N1816O2102S52
  Exact mass: 151791.0401
  Mol weight: 151885.03
  Type: Monoclonal antibody

## Efficacy
  Immunosuppressant, Anti-BLyS antibody

## Diseases
  Systemic lupus erythematosus

## Targets
  TNFSF13B (BAFF, CD257)

## Pathways of the targets
  Cytokine-cytokine receptor interaction (hsa04060)
  NF-kappa B signaling pathway (hsa04064)

## Classification
  Anatomical Therapeutic Chemical (ATC) classification > L ANTINEOPLASTIC AND IMMUNOMODULATING AGENTS > L04 IMMUNOSUPPRESSANTS > L04A IMMUNOSUPPRESSANTS > L04AG Monoclonal antibodies > L04AG04 Belimumab
  USP drug classification > Immunological Agents > Immunological Agents, Other > B lymphocyte Stimulator-specific Inhibitor > Belimumab
  Therapeutic category of drugs in Japan > 3  Agents affecting metabolism > 39  Other agents affecting metabolism > 399  Miscellaneous > 3999  Others
  Target-based classification of drugs > Signaling molecules and receptors > Cytokines > Tumor necrosis factors > TNFSF13B (BAFF, CD257)
  New drug approvals in the USA [br08319.html] > New molecular entities and new therapeutic biological products
  New drug approvals in Europe [br08329.html] > European public assessment reports (EPAR) authorised medicine
  New drug approvals in Japan [br08318.html] > Drugs with new active ingredients
  New drug approvals in the USA, Europe and Japan [br08328.html] > Approval dates by FDA, EMA and PMDA

## Comment
  Therapeutic category: 3999
  ATC code: L04AG04
  Product: D03068<JP/US>

## Cross-references
  CAS: 356547-88-1
  PubChem: 17397223
  J-GLOBAL: J2.313.545K
